# PIK3R4
Type: protein
Organism: Homo sapiens
Identifier: Q99570
Protein name: Phosphoinositide 3-kinase regulatory subunit 4

Curated causal relations that act on it:
RAB5A (Ras-related protein Rab-5A) up-regulates the activity of PIK3R4 by binding.
  Evidence (PMID 27411398; Mus musculus): Vps34 PI 3-kinase activity18 is stimulated by complex formation with the protein kinase Vps15 Rab5GTP binds Vps15, enhancing Vps34 activity

NRBF2 (Nuclear receptor-binding factor 2) down-regulates the activity of PIK3R4 by binding; regulator modified by phosphorylation:Ser113;Ser120.
  Evidence (PMID 28059666; Homo sapiens, U2-OS cell): NRBF2 S113 and S120 phosphorylation negatively regulates autophagy. Phosphorylated NRBF2 inhibits autophagy, preferentially binds a nonautophagic form of the PtdIns3K complex consisting of PIK3C3-PIK3R4 only, and this NRBF2-associated PtdIns3K complex has low lipid kinase activity.